MYLK: innate immunity interactions
Curated in InnateDB. Organism: Homo sapiens.

Phosphorylation of MYLK by PAK1 (phosphorylation; PAK1 as enzyme, MYLK as enzyme target). protein kinase assay, cervical cancer cell line, PMID 10092231
Phosphorylation of MYLK by PAK2 (phosphorylation; PAK2 as enzyme, MYLK as enzyme target). protein kinase assay, PMID 10748018